Pathway figure: Central role of self-nucleic acids in obesity-mediated metaflammation
Paper: Self-Nucleic Acid Sensing: A Novel Crucial Pathway Involved in Obesity-Mediated Metaflammation and Metabolic Syndrome. Amandine Ferriere, et al. Front Immunol. 2020;11:624256. PMC7870860, F1
Text mining of the figure suggests these Homo sapiens genes: HMGB1, TLR7, CGAS, TLR3, AIM2, NLRP3, TLR9, IL6, MYD88, IRF3, IRF7

Caption: Central role of self-nucleic acids in obesity-mediated metaflammation. Obesity induces an accumulation of different sources and forms of self-nucleic acids (NA). Genomic-, mitochondrial, oxidized-DNA (OH-DNA) and potentially RNA can be released in aberrant amounts during obesity by dying adipocytes, NASH hepatocytes, or NETosis. Self-NA can activate cytosolic or endolysosomal pathogen recognition receptors in macrophages or dendritic cells such as Toll-Like-Receptor 3/7/9, cGAS-STING pathway, AIM2 and NLRP3 inflammasomes. Their activation induces in situ production of i) proinflammatory cytokines (IL6, TNF-α…) through the activation of NF-ΚB, ii) type I interferon through the transcription factors IRF3/7, and iii) IL1-β, through the caspase 1 activation, all of which contribute directly to obesity mediated-metaflammation. Figure was created with biorender.com.
